Cyp17a1, cytochrome P450, family 17, subfamily a, polypeptide 1 (Rattus norvegicus)

Lipid-related gene in the LIPID MAPS Proteome Database (LMP012475). Gene ID 25146. UniProt P11715.

Synonyms: Cyp17;
Alternate names: steroid 17-alpha-hydroxylase/17,20 lyase; CYPXVII; P450c17; P450-C17; P45017alpha; cytochrome P450c17; cytochrome P450-C17; cytochrome P450 17A1; cytochrome P450, subfamily 17; Cytochrome P450, subfamily XVII; 17-alpha-hydroxyprogesterone aldolase;
Map Location: 1q55
EC Number: 1.14.99.9
Summary: steroid hydroxylase that comprises a main component of the steroidogenic pathway; activity culminates in corticosteriod and androgen production in adrenal gland and sex steroid production in gonads [RGD, Feb 2006]
Catalytic Activity: 17-alpha-hydroxyprogesterone = androst-4-ene- 3,17-dione + acetaldehyde.
Catalytic Activity: A C(21)-steroid + (reduced NADPH--hemoprotein reductase) + O(2) = a 17-alpha-hydroxy-C(21)-steroid + (oxidized NADPH--hemoprotein reductase) + H(2)O.
Cofactor: Name=heme; Xref=ChEBI:CHEBI:30413; Evidence= ;
Enzyme Regulation: Regulated predominantly by intracellular cAMP levels.
Function: Conversion of pregnenolone and progesterone to their 17- alpha-hydroxylated products and subsequently to dehydroepiandrosterone (DHEA) and androstenedione. Catalyzes both the 17-alpha-hydroxylation and the 17,20-lyase reaction. Involved in sexual development during fetal life and at puberty.
Pathway: Lipid metabolism; steroid biosynthesis.
Similarity: Belongs to the cytochrome P450 family
Subcellular Location: Membrane .
KEGG pathways: C19/C18-Steroid hormone biosynthesis, pregnenolone => androstenedione => estrone; C21-Steroid hormone biosynthesis, progesterone => cortisol/cortisone; Metabolic pathways; Ovarian steroidogenesis; Prolactin signaling pathway; Steroid hormone biosynthesis
Reactome pathways: Androgen biosynthesis; Biological oxidations; Cytochrome P450 - arranged by substrate type; Endogenous sterols; Glucocorticoid biosynthesis; Metabolism; Metabolism of lipids and lipoproteins; Metabolism of steroid hormones and vitamin D; Phase 1 - Functionalization of compounds
GO function: 17-alpha-hydroxyprogesterone aldolase activity (IEA); heme binding (ISS); iron ion binding (IEA); steroid 17-alpha-monooxygenase activity (IDA)
GO process: adrenal gland development (IEP); androgen biosynthetic process (TAS); biphenyl metabolic process (IEP); cellular response to antibiotic (IEP); cellular response to gonadotropin stimulus (IEP); cellular response to lipopolysaccharide (IEP); dibenzo-p-dioxin metabolic process (IEP); glucocorticoid biosynthetic process (IEA); hippocampus development (IEP); hormone biosynthetic process (ISS); Leydig cell differentiation (IEP); male gonad development (IEP); organic acid metabolic process (IEP); ovulation (IEP); phenol-containing compound metabolic process (IEP); phthalate metabolic process (IEP); positive regulation of steroid hormone biosynthetic process (IMP); progesterone metabolic process (ISS); response to acetate (IEP); response to cAMP (IEP); response to cytokine (IEP); response to drug (IEP); response to fungicide (IEP); response to gonadotropin (IEP); response to herbicide (IEP); response to insecticide (IEP); response to ionizing radiation (IEP); response to methylmercury (IEP); response to nutrient levels (IEP); response to organic cyclic compound (IEP); response to organic substance (IEP); response to retinoic acid (IEP); response to steroid hormone (IEP); response to toxic substance (IEP); steroid biosynthetic process (IMP); steroid metabolic process (ISS)
GO component: axon (IEA); cell projection (IDA); endoplasmic reticulum (IDA); intracellular membrane-bounded organelle (IDA); membrane (IEA); mitochondrion (IEA); neuronal cell body (IDA)
Domains: Cytochrome P450; Cytochrome P450, E-class, group I; Cytochrome P450, conserved site